A drug group

## Class
  Antibacterial
  DG01710  beta-Lactam antibiotic
  DG01713  Penicillin skeleton group
  DG01458  Carbapenem

The drug group described above: Meropenem
KEGG drug group DG00591

## Members
  D08185  Meropenem (INN)
  D02222  Meropenem (USP); Meropenem hydrate (JP18)  <JP/US>

## Comment
  ATC code: J01DH02
